E 64
Homo sapiens, Comparative Toxicogenomics Database, MeSH C024974

Effects on cell and tissue processes:
- E 64 inhibits the reaction [Promethazine results in decreased cellular metabolic process], in K562 Cells (PMID 31682805)
